Curated chemical-gene interactions, Comparative Toxicogenomics Database (part 2 of 5)
Organism: Danio rerio

- pcdh1g22, pcdh1g26, pcdh1g29, pcdh1g30, pcdh1g31, pcdh1g33, pcdh1g9, pcdh1g28, pcdh20l, pcdh7a, pcdh8.1, pcgf5a, pcif1, pck2, pcm1, pcnx2, pcnx3, pcolce2b, pcsk5a, pctp, pcxa, pcyt1aa, pcyt1ab, pcyt1bb, pcyt2, pdap1a, pdcd4a, pde1a, pde3a, pde3b, pde4ba, pde4dip, pde6c, pde6d, pde6gb, pde7a, pdgfbb, pdgfd, pdgfra, pdgfrb, pdha1a, pdia2, pdia4, pdk3a, pdlim1, pdlim2, pdlim3b, pdlim4, pdlim5a, pdp1, pdpk1a, pds5a, pds5b, pdx1, pdxkb, pdxp, pdzd2, pdzd4, pdzd8, pdzrn3b, pdzrn4, pecam1b, peli1a, peli1b, per1a, per3, perp, pex1, pex11b, pex11g, pex13, pex14, pex16, pex2, pfkfb3, pfkfb4a, pfklb, pfkmb, pfn2a, pfn2b, pgap1, pgap3, pgap6, pgbd5, pgm2l1, pgpep1, pgpep1l, pgrmc2, pgs1, phactr3b, phactr4a, phactr4b, phaf1, phc2a, phc2b, pheta1, phf12a, phf14, phf19, phf2, phf20b, phf21aa, phf21ab, phf23a, phf23b, phf3, phka1a, phkb, phkg1a, phldb1a, phldb1b, phldb2a, phldb2b, phospho2, phpt1, pi15a, pi4k2a, pias1a, pias1b, picalma, picalmb, pick1, pid1, piezo1, piga, pign, pigp, pigq, pigs, pih1d1, pik3c2b, pik3cd, pik3cg, pik3r1, pik3r5, pikfyve, pim1, pimr55, pink1, pip4k2ab, pip5k1aa, pip5k1ba, pip5kl1, pipox, pitpnb, pitpnm3, pitx1, pitx2, pkd1a, pkdcca (PMID 39786591)
- pkdccb, pkhd1l1.1, pkhd1l1.2, pkn1a, pkn2a, pkn2b, pknox2, pkp3a, pla1a, pla2g12a, pla2g4aa, pla2g4ab, pla2g7, plag1, plagl2, plagx, plb1, plcd1b, plcd3b, plcd4b, plcg1, plch1, plch2a, plcl1, plcxd1.2, pld1a, pld1b, pld2, plecb, plekha1b, plekha3, plekha5, plekha6, plekha7a, plekha8, plekhf2, plekhg2, plekhg4, plekhg5a, plekhg5b, plekhg6, plekhg7, plekhh2, plekhj1, plekhm2, plekhm3, plekhn1, plekho1b, plex9.1, plin2, plk2a, plk2b, pllp, plod2, plp2b, plpp2b, plpp3, plpp6, plpp7a, plppr5a, pls3, plvapb, plxdc2b, plxna3, plxna4, plxnb1a, plxnb1b, plxnb2a.1, plxnb2a.3, pmaip1, pmepa1, pms2, pnkp, pnp4a, pnp5a, pnp6, pnpla4, pnpla6, pnpla8, pnrc1, pnrc2, poc1b, galnt4, pofut2, pofut3, pofut4, poglut3, pogza, pogzb, pola2, pold3, poli, polr1b, polr2a, polr3a, polr3glb, pomgnt1, pomgnt2, pomt1, ponzr3, ponzr4, popdc3, pou3f1, pou3f2b, pou3f3a, pou3f3b, pou4f1, pou4f2, pou4f4, pou6f1, ppa2, pparaa, pparda, ppardb, ppargc1a, ppargc1b, ppfia2, ppfia3, ppfibp1b, ppfibp2a, ppil6, ppip5k1a, ppip5k1b, ppip5k2, ppl, ppm1aa, ppm1bb, ppm1kb, ppm1lb, ppm1nb, ppp1cb, ppp1r11, ppp1r13ba, ppp1r13l, ppp1r14ba, ppp1r14bb, ppp1r16b, ppp1r1b, ppp1r3aa, ppp1r3ab, ppp1r3c2b, ppp1r3f, ppp1r42, ppp1r9ala, ppp1r9alb, ppp1r9ba, ppp1r9bb, ppp2caa, ppp2r2aa, ppp2r2bb (PMID 39786591)
- ppp2r3a, ppp2r5a, ppp2r5ea, ppp2r5eb, ppp3ca, ppp3cb, ppp3ccb, ppp3r1b, ppp4r2a, ppp4r2b, ppp6r2a, ppp6r2b, ppp6r3, pprc1, pptc7a, pptc7b, prcc, prdm10, prdm13, prdm14, prdm16, prdm1b, prdm2a, prdm2b, prdm4, prelid3a, prep, prex1, prickle1a, prickle1b, prickle2b, prickle3, primpol, prkaa1, prkab1a, prkag1, prkar1aa, prkar2ab, prkar2b, prkcba, prkcbb, prkcbp1l, prkcdb, prkcha, prkchb, prkci, prkcq, prkd2, prkg2, prkra, prkx, prmt1, prmt6, prob1, proca1, prom1b, prox1a, prox3, prpf3, prpf38b, prpf4ba, prpf4bb, prpf8, prps1a, prr12a, prr12b, prr14, prr15lb, prr16, prr33, prr36a, prr36b, prr5a, prr5l, prrc2a, prrc2c, prrg2, prrt1, prrt2, prrt4a, prrt4b, prss35, prune2, psd2, psma6l, psmc4, psmd11b, psmd12, pspc1, pstpip1b, ptar1, ptbp1a, ptbp1b, ptbp2a, ptbp2b, ptcd1, ptch2, ptena, ptenb, ptger1b, ptger2a, ptges, ptgfrna, ptgr2, pth2ra, pthlha, ptk7a, ptmab, ptn, ptp4a1, ptp4a2a, ptp4a2b, ptp4a3b, ptpdc1a, ptpn13, ptpn20, ptpn23a, ptpn3, ptpn4a, ptpn4b, ptpn9b, ptpra, ptprb, ptprdb, ptpreb, ptprfb, ptprua, ptprub, ptprz1b, pum2, pum3, puraa, purba, pus7l, pvrl2l, pwp2h, pwwp2a, pxdc1b, pxk, pxmp2, pxmp4, pxna, pxnb, pxylp1, pycr1a, pygl, pygmb, pyyb, qdpra, qkia (PMID 39786591)
- qsox2, quoa, quob, r3hdm4, rab10, rab11a, rab11al, rab11fip1a, rab11fip2, rab11fip4a, rab11fip5a, rab11fip5b, rab14, rab18a, rab1ba, rab23, rab25a, rab25b, rab27a, rab2a, rab30, rab33a, rab33ba, rab35a, rab39bb, rab3aa, rab3ab, rab3b, rab3gap2, rab40b, rab44, rab4a, rab4b, rab5b, rab7a, rab7b, rabac1, rabgap1, rabgap1l, rabgap1l2, rac1b, rac3a, rad17, rad23aa, rad50, rad54l2, rag1, rai1, ralab, ralba, ralbb, ralgapa1, ralgapb, ralyla, ramp2, ranbp10, rap1aa, rap1b, rap1gapa, rap1gapb, rap1gds1, rap2aa, rapgef1a, rapgef1b, rapgef2a, rapgef2b, rapgef4b, rapgef5b, rapgefl1, raph1a, raph1b, rarab, rarga, rarres3, rasa1a, rasal2, rasef, rasgef1ba, rasgrf1, rasgrf2a, rasgrp3, rasgrp4, rassf10b, rassf3, rassf5, rassf8a, rassf8b, rbfox1, rbfox2, rbl1, rbm10, rbm12, rbm14b, rbm15, rbm20, rbm24a, rbm24b, rbm28, rbm33a, rbm39b, rbm4.3, rbm44, rbm7, rbm8a, rbms3, rbp2a, rbpja, rbsn, rc3h1b, rcan2, rcan3, rcbtb1, rcc2, rce1a, rcn1, rcor1, rcvrn2, rdh12l, rdm1, reep3a, rel, rela, relch, rell1, renbp, rerea, rereb, rest, ret, retreg1, retreg2, retreg3, rev1, rev3l, rexo1, rfc1, rfesd, rflnb, rfng, rft1, rfx3, rfx7b, rfxap, rgl2, rgl3a, rgma, rgmb, rgs11, rgs12a, rgs12b (PMID 39786591)
- rgs18, rgs6, rgs7a, rgs7b, rgs8, rgs9b, rhbdd3, rhbdf1b, rhbdl1, rhbdl2, rhbg, rhebl1, rhoaa, rhobtb2b, rhoca, rhogc, rhogd, rhot1a, rhot2, rhoua, rhoub, rhov, rhpn2, rictorb, rif1, rimkla, rimoc1, rims1b, rims2a, rims2b, rin1a, rin2a, rin2b, rin3, ripk1l, ripk2, ripk3, ripply1, ripply3, rlf, rlim, rltgr, rmp64, rnaset2, rnd1a, rnd1b, rnd3a, rnf10, rnf103, rnf111, rnf114, rnf11b, rnf126, rnf130, rnf144aa, rnf144ab, rnf146, rnf150b, rnf152, rnf157, rnf167, rnf169, rnf183, rnf19a, rnf19b, rnf220a, rnf224, rnf24, rnf34a, rnf38, rnf4, rnf5, rnf6, rnft1, rnmt, rnpepl1, ro60, robo1, robo2, robo3, robo4, rock1, rock2b, ror2, roraa, rorab, rorca, rp1l1a, rpa1, rpe65b, rprma, rprmb, rps6ka3b, rps6kal, rps6kc1, rps8b, rpz4, rpz6, rragcb, rragd, rras, rreb1a, rreb1b, rs1a, rsph14, rsph9, rsu1, rtel1, rtf2, rtkna, rtn2b, rtn3, rtn4a, rtn4r, rtn4rl2b, rubcn, rundc1, rundc3aa, runx1, runx1t1, runx2b, rusc1, rusc2, rusf1, rwdd2b, rx2, rax, rxfp1, rxraa, rxrbb, rxrga, rxylt1, rybpa, rybpb, ryr2a, s1pr2, s1pr5a, sagb, sall1a, sall2, sall3a, sall3b, samd11, samd13, samd1b, samd4a, samtor, sap30bp, sar1ab, sar1b (PMID 39786591)
- sarm1, sart1, sash1a, sash3, sass6, sat1b, satb1a, satb2, saxo2, sbds, sbf2, sbk1, sbno1, sbno2b, sc5d, scaf1, scaf8, scamp2l, scamp5a, scamp5b, scarb2a, scarb2b, sccpdha.1, sc:d189, scfd2, schip1, scly, scml2, scml4, scn12aa, scn1ba, scn1bb, scn1lab, scn3b, scn4ab, scnm1, scp2a, scrib, scube1, scube2, scyl1, scyl2, sdc2, sdccag8, sde2, sdk2a, sdk2b, sdr42e2, sdsl, sec23b, sec23ip, sec24c, sec24d, sec63, selenop, selenop2, selenos, mien1, sema3aa, sema3b, sema3g, sema3d, sema3e, sema3fa, sema3fb, sema3ga, sema3gb, sema4aa, sema4bb, sema4d, sema4ga, sema5ba, sema6bb, sema6ca, sema6cb, sema6d, senp1, senp3a, senp3b, sepsecs, septin12, septin15, septin2, septin3, septin4b, septin6, septin7b, septin9a, serbp1b, serinc4, serpina1l, serpinb14, serpinc1, sertad2b, sertad4, sesn1, sesn3, seta, setb, setd1ba, setd2, setd3, setd5, setdb1a, setdb1b, setx, sez6l2, sf3b1, sfi1, sfmbt1, sfmbt2, sfpq, sfrp1a, sfrp2, sfswap, sftpba, sfxn1, sgcb, sgip1b, sgk2a, sgk2b, sgms1b, sgms2b, sgo2, sgsm1b, sgsm3, sh2d3ca, sh2d5, sh3bgr, sh3bgrl2, sh3bp5a, sh3d19, mnmip1, sh3gl2a, sh3pxd2b, sh3rf2, sh3tc2, shank2b, shank3b, sharpin, shc2, shdb, she, shisa10.1, shisa2b, shisa4, shisa7b, shisal1a, shkbp1, shox (PMID 39786591)
- shox2, shpk, shprh, shroom2a, shroom2b, si, siah1, sike1, sim1a, sim1b, sin3aa, sin3ab, sinhcafl, sipa1l1, sirt7, six1a, six2a, six3a, six4a, six4b, six5, six6b, skap1, skia, skib, skila, sla1a, slbp, slc12a2, slc12a7a, slc13a5b, slc14a2, slc15a2, slc16a12a, slc16a12b, slc16a13, slc16a1b, slc16a3a, slc16a3b, slc16a6a, slc17a5, slc17a6a, slc17a9a, slc17a9b, slc1a2b, slc1a3b, slc22a16, slc22a23a, slc22a6l, slc23a3, slc23a4, slc24a1, slc24a3, slc24a6a, slc25a10b, slc25a14, slc25a17, slc25a18, slc25a19, slc25a1b, slc25a21, slc25a23a, slc25a25a, slc25a29l, slc25a32a, slc25a35, slc25a36b, slc25a42, slc25a43, slc25a44b, slc25a46, slc26a5, slc27a2b, slc27a4, slc27a6, slc29a2, slc29a4b, slc2a15a, slc2a1c, slc2a2, slc2a3a, slc2a5, slc2a8, slc30a1b, slc30a9, slc32a1, slc33a1, slc34a2b, slc35b1, slc35c1, slc35d1a, slc35d4, slc35e1, slc35e2b, slc35f2, slc35f2l, slc35f6, slc35g1, slc36a1, slc36a4, slc37a1, slc37a3, slc37a4bl, slc38a10, slc38a12, slc38a3b, slc38a4, slc38a5b, slc38a9, slc39a10, slc39a13, slc39a6, slc39a9, slc40a1, slc41a2b, slc43a1b, slc43a2b, slc43a3b, slc44a1a, slc44a1b, slc44a4, slc46a1, slc47a2.1, slc48a1a, slc49a4, slc4a10a, slc4a11, slc4a1ap, slc4a1b, slc4a2b, slc4a4b, slc4a5a, slc4a5b, slc52a2, slc5a1, slc5a10, slc5a11, slc5a7a, slc5a8l, slc60a1a, slc66a2, slc66a3, slc67a2, slc6a11b, slc6a16a, slc6a22.1, slc6a4a, slc6a6a, slc6a6b, slc71a1-1 (PMID 39786591)
- slc71a1-2, slc71a2a, slc7a10b, slc7a14a, slc7a2, slc7a3b, slc7a9, slc8a1a, slc8a1b, slc8a2b, slc8a4b, slc8b1, slc9a1b, slc9a3.1, slc9a8, slco3a1a, slf2, slit2, slit3, slitrk6, slkb, slmapa, slmapb, smad1, smad2, smad3a, smad3b, smad5, smad6a, smarca2, smarca4a, smarcad1a, smarcc1a, smarcc2, smarcd1, smarcd3a, smarcd3b, smarce1, smc1al, smc2, smc6, smcr8a, smcr8b, ppp4r3a, smg1, smg6, smg7, smim19, smo, smpd1, smpd3, smpd4, smtnb, smtnl2, smu1b, smurf2, smyd2a, smyhc1, snai1b, snai2, snap47, snap91a, snapc4, sncaip, snrka, snrkb, snrnp200, snrnp70, snu13a, snx11, snx12, snx15, snx19b, snx1a, snx24, snx25, snx29, snx33, snx4, snx5, snx9a, snx9b, soat1, soat2, socs1a, socs5a, sona, sorbs1, sorcs2, sorcs3a, sorl1, sort1b, sos2, sostdc1b, soul4, sox13, sox19a, sox19b, sox2, sox21b, sox5, sox6, sox7, sox8b, sox9a, sox9b, sp2, sp3a, sp3b, sp5a, sp5l, sp8a, spa17, spag6, spag7, spag8, spag9b, sparcl2, spata13, spata17, spata18, spata6l, spdl1, specc1lb, spega, sphk2, sphkap, spi1a, spina, spint2, spire1a, spns1, spns2, spopla, sppl2b, spred2a, sprn, spry4, spsb3a, sptan1, sptb, sptbn1, sptbn2, sptbn4a, sptssa, sptssb, sqlea, src, srcap, srebf1 (PMID 39786591)
- srfa, srgap1b, srm, srms, srp14, srp54, srpk3, srpx2, srsf11, srsf1a, srsf2a, srsf4, srsf5a, srsf5b, srsf6b, srxn1, ss18, ssb, ssbp2a, ssbp2b, ssbp3a, ssbp4, ssh1b, ssuh2.2, ssuh2rs1, st13, st14, st14a, st14b, st3gal2, st3gal5, st6gal2b, st6galnac, st6galnac1.1, st6galnac3, st6galnac6, st8sia5, st8sia6, stac3, stag1a, stag2a, stag2b, stam, stard13a, stard13b, stard3, stard8, stat3, stat4, stc2b, steap3, steap4, stil, stim1a, stim2a, sting1, stip1, stk10, stk16, stk17b, stk26, stk3, stk31, stk33, stk38a, stk38b, stk38l, stk40, stm, stmn1b, stmn4, stmn4l, stoml3b, stox1, stox2b, stra6l, strc1, strip2, strn3, strn4, sts, stt3b, stx11b.1, stx12l, stx16, stx17, stx1b, stx2a, stx3a, stx3b, stx4, stx6, stxbp1a, stxbp4, stxbp5b, stxbp5l, styk1b, suclg2, suco, suds3, sufu, sugct, sulf1, sulf2b, sult1st4, sumo3a, sun1a, sun1b, suox, supt5h, supt6h, susd4, susd6, suv39h1b, sv2bb, svila, swt1, syap1, sycp3, syde2, syn2a, sync, syncrip, syne1a, syne1b, syne3, syngap1a, syngap1b, syngr1a, syngr3a, syngr3b, synm, synpo, synpo2b, syt10, syt11a, syt11b, syt13, syt5b, syt6a, syt6b, syt9b, sytl4, sytl5, syvn1, szrd1, tacc1, tada2b, taf1c, taf4 (PMID 39786591)
- taf6, tafa5b, tafa5l, tafazzin, tal1, tal2, tanc1a, tanc2b, tango2, taok1b, taok2a, taok3b, tap2t, tapt1a, tapt1b, tardbpa, tardbpb, tasora, tasp1, tax1bp1b, tbc1d10aa, tbc1d12b, tbc1d15, tbc1d16, tbc1d20, tbc1d2b, tbc1d4, tbc1d8b, tbcb, tbcc, tbce, tbcela, tbck, tbkbp1, tbl1x, tbl1xr1a, tbl1xr1b, tbx1, tbx15, tbx20, tbx22, tbx2a, tbx3a, tbx3b, tbx4, tbx5a, tbx6, tbxas1, tcaim, tcap, tcea3, tcf12, tcf20, tcf3b, tcf7l1a, tcf7l1b, tcf7l2, tcn2, tcp11l2, tdg.2, tdrd15, tdrd6a, tdrd9, tead1a, tec, tecpr2, tecrl2a, tefb, tek, tekt2, tekt4, tektl1, tenm1, tenm2a, tenm2b, tenm3, tent5ab, tent5ba, tent5bb, tent5c, tepsin, terf1, tescb, tesk1a, tet3, tex2, tfa, tfap2a, tfap2b, tfap4, tfeb, tfec, tg, tgfb1b, tgfb2, tgfbi, tgfbr1a, tgfbr2b, tgm1, tgm1l1, tgm2l, tgm5l, thap12b, thap7, thbd, thbs1b, thbs2a, thbs2b, thbs3b, thrab, thrap3a, thsd7aa, thy1, tia1, tia1l, tiam1a, tiam1b, ticrr, tigara, tiparp, tjap1, tjp1a, tjp2a, tk1, tk2, tkfc, tkta, tlcd2, tlcd3a, tlcd3bb, tle2a, tlk1a, tlk1b, tlk2, tln2a, tlnrd1, tlr5b, tlx3b, tm4sf21a, tm7sf2, tm9sf2, tm9sf3, tm9sf5, tmbim1a, tmc1, tmc4, tmc5, tmc8, tmcc1a, tmcc3, tmco4 (PMID 39786591)
- tmed9, tmeff2a, tmem106bb, tmem108, tmem110l, tmem121aa, tmem127, tmem131, tmem131l, tmem132e, tmem134, tmem135, tmem138, tmem141, tmem161a, tmem161b, tmem163a, tmem167b, tmem169a, tmem169b, tmem170a, tmem175, tmem179ab, tmem182a, tmem183a, tmem184a, tmem184c, tmem198aa, tmem200a, tmem200ca, tmem204, tmem216, tmem229b, tmem230a, tmem240a, tmem242, tmem245, tmem248, tmem255a, tmem259, tmem269, tmem26a, cdc50aa, cdc50c, tmem35a, tmem39b, tmem42b, tmem51a, tmem51b, tmem53, tmem63ba, tmem65, tmem68, tmem71, tmem72, tmem79b, tmem91, tmf1, tmlhe, tmod4, tmpob, tmppe, tmprss4a, tmprss5, tmt1a.1, tmt1a.3, tmtc2a, tmtc3, tmub2, tmx2b, tmx3a, tncb, tnfaip2a, tnfaip8l1, tnfaip8l2a, tnfrsf1a, tnfrsf9a, tnfsf10l, tnika, tnk1, tnk2a, tnmd, tnnc2.1, tnni1d, tnni3k, tnpo2a, tnr, tnrc6ba, tnrc6bb.1, tnrc6c2, tns1a, tns2b, tns3.2, tob1a, tob1b, tomm70, top2a, topaz1, toporsa, tor2a, tor3a, tox, tox2, tox4b, tp53i11a, tp53i11b, tp53inp2b, tpbg, tpcn1, tpd52, tpd52l1, tpd52l2b, tph1b, tpm1, tpm3, tpm4b, tppp3, tprb, tprn, tpst2, tra2a, trabd2a, traf2a, traf2b, traf3ip2l, traf4a, traf4b, traf6, traf7, trafd1, trappc11, trappc14, trappc3, trim105, trim13, trim25, trim25l, trim2a, trim2b, trim35-27, trim35-9, trim37, trim3a, trim3b, trim45, trim46a, trim46b, trim47, trim62.1, trim66 (PMID 39786591)
- trioa, triob, triobpa, trip10b, trmt1, trmt10a, trmt9b, trnt1, trpa1b, trpc2b, trpc4a, trpc4apa, trpc4apb, trpc4b, trpm1b, trpm3, trpm4b.2, trpm6, trpv4, trrap, tsc1a, tsc22d2, tsg101a, tsg101b, tshz1, tshz2, tshz3a, tshz3b, tspan11, tspan14, tspan15, tspan17, tspan18b, tspan2a, tspan31, tspan34b, tspan3b, tspan5a, tspan6, tspeara, tstd1, ttbk1a, ttbk1b, ttc17, ttc22, ttc29, ttc34, ttc39a, ttc39c, ttc8, ttc9c, ttf2, ttll5, ttll6, ttll7, ttpa, ttyh1, ttyh3a, ttyh3b, tub, tuba7l, tubb2b, tubb5, tubgcp5, tulp4a, tut7, twf1b, twf2, twist2, twnk, txlna, txlnba, txlng, txnipb, tyro3, u2af2a, uacab, uba6, ubald1a, ubap2a, ubash3bb, ube2e2, ube2g1a, ube2h, ube2j1, ube2kb, ube2na, ube2o, ube2q2, ube2ql1, ube2r2, ube2s, ube2v2, ube2wb, ube2z, ube3a, ube3c, ube4a, ubfd1, ubl3a, ubn1, ubp1, ubr4, ubtd1a, ubtf, ubtfl, ubxn10, ubxn6, ubxn8, uck1, uckl1a, uckl1b, ucmab, ucp2, uggt1, uggt2, ugl, ugp2a, ugt1b1, ugt2a5, ugt5b1, ugt5b2, ugt5c3, ugt5f1, uhmk1, uhrf1, ulk1a, ulk1b, ulk2, ulk3, umad1, unc119a1, unc119a2, unc119c, unc13a, unc13bb, unc50, unc5db, uncx, uncx4.1, ungb, unkl, unm_sa1261, unm_sa1614, uox, upb1, urb1, uri1, ush1ga, usp11 (PMID 39786591)
- usp12a, usp12b, usp16, usp19, usp2a, usp30, usp31, usp32, usp34, usp4, usp45, usp47, usp54b, usp6nl, usp9, utp11, utp25, utp3, utrn, uts2d, uts2r1, uts2r3, uvssa, vamp1a, vamp2, vamp5, vangl1, vangl2, vash2, vasnb, vaspb, vav3b, vax1, vcanb, vcla, vclb, vcp, vcpip1, vegfaa, vegfab, vegfba, vezf1a, vezf1b, vezt, vgf, vgll2a, vgll3, vhl, vill, vimr2, vipr1a, vit, vkorc1, vopp1a, vopp1b, vps13d, vps18, vps26a, vps26b, vps26bl, vps33a, vps35, vps37a, vps37ba, vps37bb, vps37c, vps37d, vps39, vps4b, vps52, vps9d1, vrk3, vrtn, vsnl1a, vsnl1b, vstm4b, vsx1, vti1a, vti1b, vtna, vwa10.1, vwa2, vwa7, waplb, waslb, wbp1la, wbp1lb, wbp2, wdr19, wdr20a, wdr20b, wdr31, wdr33, wdr36, wdr37, wdr43, wdr48a, wdr48b, wdr54, wdr55, wdr59, wdr6, wdr76, wfs1a, wipf1b, wipf2a, wnk1a, wnk1b, wnk4b, wnt10b, wnt2bb, wnt3, wnt3a, wnt6b, wnt7ab, wrn, wsb1, wsb2, wscd1a, wscd2, wtap, wtip, wwox, wwtr1, xirp1, xirp2a, xkr4, xkr5b, xkr9, xndc1n, xpa, xpo1a, xpo5, xpr1a, xrcc6, xrn2, xxylt1, xylb, xylt1, yap1, ybx1, yeats2, yif1a, yipf2, yipf5, yipf6, yjefn3, ylpm1, yme1l1b, yod1 (PMID 39786591)
- ypel1, ypel3, yrk, ythdc1, ythdf1, ythdf3, ywhaba, ywhabb, ywhah, yy1a, zanl, zbed4, zbtb1, zbtb10, zbtb16a, zbtb26, zbtb2b, zbtb3, zbtb33, zbtb37, zbtb39, zbtb41, zbtb46, zbtb47a, zbtb48, zbtb7a, zbtb7b, zbtb8a, zbtb8b, zc3h12aa, zc3h15, zc3h4, zc3h7a, zc3h7bb, zcchc10, zcchc14, zcchc2, zcchc24, zcchc7, zdhhc15b, zdhhc16b, zdhhc17, zdhhc18a, zdhhc2, zdhhc20a, zdhhc20b, zdhhc22, zdhhc3a, zdhhc5a, zdhhc5b, zdhhc9, zeb2a, zfand1, zfand2a, zfand4, zfhx3a, zfhx3b, zfpl1, zfpm1, zfpm2b, zfx, zhx2a, zic3, zic4, zic5, zic6, zmat3, zmiz1a, zmiz2, zmp:0000000634, zmp:0000000760, zmp:0000000936, zmp:0000000991, zmp:0000001020, zmp:0000001228, zmym2, zmynd10, zmynd11, zmynd19, zmynd8, znf1001, znf1005, znf1010, znf1014, znf1015, znf1024, znf1035, znf1051, znf1053, znf1059, znf1067, znf106a, znf106b, znf1070, znf1079, znf1117, znf1119, znf1140, znf1147, znf1155, znf1158, znf1160, znf1161, znf1167, znf1178, znf1184, znf1187, znf142, znf143b, znf217, znf219, znf281a, znf281b, znf292a, znf292b, znf296, znf319b, znf335, znf341, znf366, znf367, znf384a, znf385a, znf385b, znf385c, znf395b, znf407, znf423, znf469, znf503, znf513b, znf516, znf526, znf536, znf576.2, znf592, znf609b, znf644a, znf646, znf648, znf652, znf654, znf668, znf687b, znf703, znf710a, znf711, znf740a, znf770, znf800a (PMID 39786591)
- znf804a, znf839, znf865, znf983, znf989, znfx1, znrf3, zranb1b, zrsr2, zswim5, zyx, zzef1 (PMID 39786591)
- pdyn, prkn, ptgs1, scn8aa, th (PMID 37683694)
- TH1 (PMID 31905670)

The compound results in increased expression of mRNA:
- aaas, aagab, aak1b, aamp, aars1, aatf, lmtka, abat, abcb10, abcb6b, abcc2, abcd1, abcd3a, abcd4, abce1, abcf1, abcf2b, abcg2a, abcg2d, abcg4b, abhd13, abhd2a, abi1b, ablim1b, abracl, abraxas2, abt1, acaa1, acad8, acanb, acat2, acbd4, acbd7, accs, acd, acer1, acer2, acer3, ackr3a, ackr3b, acod1, acot13, acot16, acot7, acoxl, acp1, acp5a, acsl1a, acss3, acta2, actb2, actc1a, acte1, actl6a, actl6b, actr3, actr6, actr8, acy1, acy3.2, adam12b, adamts15b, adamtsl3, adamtsl7, adarb1b, adat1, adcy6a, adgrg11, adh5, adi1, adisspb, adkb, adm2a, adma, adnp2a, adora2aa, adora2b, adpgk2, adprh, adprhl1, adprs, adra2da, adrb3a, adsl, aebp1b, aep1, afap1l1b, afap1l2, afg1la, afg2b, afg3l1, agap2, agap3, agfg2, aggf1, agk, aglb, ago1, agpat4, agps, agr1, agr2, agtr2, agtrap, ahcy, ahsa1a, ahsa1b, aida, aifm1, aimp2, airim, ajap1, ajuba, ak1, ak2, ak5, ak5l, ak9, akap12a, akap1b, akr1a1a, akt1s1, akt2l, akt3a, alas1, aldh16a1, aldh18a1, aldh1a2, aldh1a3, aldh1l1, aldh2.2, aldh3a1, aldh3b1, aldh9a1a.2, aldob, aldocb, alg1, alg11, alg14, alkal2b, alkbh1, alkbh2, alkbh3, alkbh4, alkbh6, alkbh7, alpi.1, als2a, ambp, amer2 (PMID 39786591)
- amh, amigo3, amn, amn1, amotl1, amy2al1, anapc13, and1, angptl5, angptl7, ankdd1b, ankhb, ankib1a, ankra2, ankrd10a, ankrd12, ankrd13c, ankrd1b, ankrd22, ankrd24, ankrd29, ankrd40, ankrd46b, ankrd49, ankrd52a, ankrd55, anks1ab, ankzf1, ano3, anos1a, anos1b, anpepb.1, anpepla, antxr1a, anxa11a, anxa13, anxa14, anxa1a, anxa1c, anxa3a, aox5, ap1s3a, ap2m1a, ap2m1b, ap3m1, ap3s2, ap5m1, apba1b, apbb1, apbb3, apeh1, apela, aph1b, apip, aplnr2, aplnra, apmap, apoa1a, apoa4a, apoda.1, apodb, apoea, apoeb, apof, apol, apoob, apool, aptx, aqp11, aqp12, aqp1a.1, aqp8a.1, aqp8b, arel1, arf3b, arf5, arfgap1, arfgap3, arfgef3, arg2, arhgap11a, arhgap45a, arhgap46b, arhgap4a, arhgef16, arhgef25b, arhgef38, arhgef40, arih1l, arih2, ark2n, arl1, arl15a, arl2, arl3b, arl3l1, arl4cb, arl4d, arl6ip4, arl6ip5a, arl8, armc1l, arpc1a, arpc1b, arpc4, arpc4l, arpc5b, arpc5la, arpin, arrb1, arsk, as3mt, asb10, asb11, asb12a, asb14b, asb15a, asb5a, ascc1, ascl1b, asf1ba, asf1bb, asic4a, asip2b, asns, aspg, aspm, aspscr1, atad3, atad5a, atcayb, ate1, atf1, atf4a, atf4b, atf5a, atf5b, atf7ip2, atg101, atg2b, atg4db, atg5, atic, atl1, atl3, atoh1a, atoh1b, atox1, atp13a3, atp1a1a.2 (PMID 39786591)
- atp1a1a.4, atp1a3b, atp1b1b, atp1b3a, atp2a1l, atp2b3b, atp5f1c, atp5f1d, atp5if1a, atp5mg, atp5mc1, atp5mc3b, atp5meb, atp5pb, atp5po, atp6ap2, atp6v0a1a, atp6v0cb, atp6v0e1, atp6v1aa, atp6v1b2b, atp6v1b2a, atp6v1c1b, atp6v1d, atp6v1e1b, atp6v1f, atp6v1g1, atp6v1h, atp8a2, atp8b5a, atp8b5b, atp9a, atp9b, atpaf1, atpaf2, atp6v0e2, atrip, atrnl1a, atxn1a, atxn7l1, atxn7l2b, auh, aup1, aurkb, avpi1, axdnd1, b3galnt2, b3galt10.1, b3galt1a, b3glctb, b3gnt2b, b3gnt3.1, b3gnt5b, b3gnt9, b4galnt3a, b4galt2, b4galt3, b9d1, b9d2, baalca, bag5, bahd1, baiap2l1a, baiap2l1b, bambia, bambib, banf1, barx1, baxb, bbip1, bbx, bcam, bcas2, bcat1, bcat2, bccip, bckdha, bckdhb, bckdhbl, bcl3, bco2a, bdnf, bhlha9, bhlhe23, bhmt, bicc1b, bicc2, bik, bin1a, bin1b, bin2b, birc2, birc5a, birc7, blmh, bloc1s1, bloc1s5, blvrb, blzf1, bmal2, bmerb1, bmi1b, bmp2b, bmp6, bmp7a, bnc1, bnip4, bod1, bop1, borcs5, borcs7, brat1, brd3a, brd3b, brd7, brd8b, brd9, brdt, brf1a, brf2, brsk1a, bsdc1, bsnb, btbd17a, btbd17b, btbd2a, btbd6a, btbd7, btf3, btf3l4, btg2, btk, btr04, btr24, btr26, bub3, bud13, bud23, brix1, bysl, nwk, c1galt1a, c1qbp, c1ql1, c1qtnf12, c1qtnf4, c1qtnf5, c1qtnf6b, c25h12orf75, c3a.2 (PMID 39786591)
- c6.1, c6.2, c7b, c8a, ca10b, ca14, ca15a, ca4c, ca6, caap1, cacfd1, cacna1ab, cacnb3b, cacnb4a, cacnb4b, cacng4b, cacng6b, cacng7a, cacybp, cad, cadm2a, cadm4, cadpsa, calb1, calb2a, calca, calhm5.1, calhm6, calm1b, calm3a, calr3a, calub, camk1da, camk2a, camkvb, camlg, cap2, capga, capgb, capn1, capn12, capn1a, capn1b, capn3b, capn8, capns1a, capns1b, capza1b, capzb, card19, carf, carhsp1, carmil2, cars1, caskb, caskin1, casp20, casp9, caspa, casq1a, casq1b, casq2, catip, cav2, cav4a, cav4b, cavin4a, cax1, cbll1, cbln1, cbln10, cbr1l, zng1a, cbx1b, cbx3a, cbx7a, cbx8a, cc2d1b, cccdc110, ccdc120a, ccdc120b, ccdc126, ccdc137, ccdc14, ccdc149a, ccdc169, ccdc170, ccdc171, ccdc174, ccdc181, ccdc22, ccdc25, ccdc32, ccdc51, ccdc6a, ccdc82, ccdc85ca, ccdc86, ccdc88b, ccdc92, ccdc92bb, ccdc93, ccdc97, cckar, ccl34a.4, ccm2l, ccna2, ccnb1, ccnb2, ccnb3, ccnc, ccndx, ccnf, ccng1, ccnh, ccni, ccnk, ccpg1, ccser2b, cct2, cct3, cct4, cct6a, cct8, cd151, cd164l2, cd247l, cd248a, cd276, cd28l, cd44b, cd63, cd7al, cd81b, cd9b, cdaa, cdc123, cdc14aa, cdc20, cdc23, cdc37, cdc40, cdc42ep2, cdc45, cdc6, cdca5, cdca7a, cdca7l, cdca8, cdcp1a (PMID 39786591)
- cdh10b, cdh24b, cdh4, cdk1, cdk10, cdk14, cdk15, cdk19, cdk2, cdk2ap1, cdk4, cdk5, cdk5r2a, cdk5rap3, cdk7, cdk8, xtbd1, cdkn3, cdnf, cdo1, cdpf1, cdr2l, cdt1, cdv3, ceacam1, cebpb, cebpd, cebpz, celf2, celf4, cenpf, cenph, cenpn, cenpp, cenpv, cenpw, cep131, cep162, cep170bb, cep350, cep44, cep70, cep72, cep97, cers2b, cers6, cetn4, cfap20, cfap221, cfap299, cfap36, cfap418, cfap70, cfap77, cfap91, cfdp1, cfi, chac1, chaf1a, chchd1, chchd10, chchd2, chchd3a, chchd4a, chchd5, chchd6a, chchd6b, chchd7, chd3, chd5, chd6, chga, chgb, chia.6, chmp1a, chmp7, chn2, chodl, chpfb, chrac1, chrna1, chrna11, chrna5, chrng, chst14, chsy3, chtf8, ciao2b, ciapin1, cib1, cibar1, cidec, cinp, cip2a, cishb, cited4b, ciz1b, ckap4, ckba, ckbb, ckmt2b, cks1b, clcn2c, clcn4, cldc1, cldn10b, cldn11a, cldn15la, cldn15lb, cldn19, cldn30, cldn3c, cldn3d, cldn5b, cldn7a, cldna, cldnb, cldnd1a, cldng, clec19a, clgn, clip2, cln3, clns1a, clocka, clp1, clpp, clptm1l, clrn2, clta, clu, clul1, clybl, cmc1, cmklr1, cmlc1, cmss1, cmtm3, cmtm7, cmya5, cnep1r1, cnga4, cnmd, cnn1b, cnn3b, cnot4b, cnot6l, cnot8, cnpy1, cnpy4 (PMID 39786591)
- cntn3a.1, cntn3b, cntnap3, cntrl, coa1, coa3a, coa4, coa7, col14a1a, col15a1b, col1a1b, col23a1a, col28a1a, col6a2, col9a1a, colec11, commd1, commd2, commd3, commd4, commd5, commd6, commd8, commd9, comp, cope, cops4, cops5, copz1, coq10b, coq2, coq3, coq4, coq5, coro2bb, coro6, cox15, cox16, cox17, cox18, cox4i1, cox4i1l, cox4i2, cox5aa, cox5ab, cox5ba, cox6a1, cox7a1, cox7a2b, cox8a, cp, cpe, cpeb1a, cpeb3, cpm, cpne3, cpne4a, cpne5a, cpne5b, cpne7, cpsf3, cpsf4, cptp, cpvl, cpxm1a, crabp1b, cracd, cracr2ab, cradd, crb3b, crcp, creb1a, creb5b, crebrf, creld1b, creld2, crhb, crhbp, crim1, crip1, crip3, crlf1a, crlf1b, crls1, crnkl1, crtap, cryba1a, cryba1b, crybb1, crybb1l1, crygm2d10, crygm2d14, crygm2d16, crygm2d2, crygm2d20, crygm2d21, crygm2d3, crygm2d9, cryl1, cryz, csf1b, csf1ra, csf1rb, csmd2, csnk1e, csnk2b, cspg4ba, csrnp2, csrnp3, csrp1a, cst14a.2, cst14b.1, cst3, ctbp1, cth, cthl, cthrc1a, ctps1a, ctps1b, ctsa, ctsba, ctsd, ctsh, ctsk, ctsl.1, ctslb.4, ctsll, ctss2.2, ctsz, ctu1, ctu2, cuedc1a, cuedc2, cutc, cux1a, cux1b, cwc25, cwf19l2, cxcl12a, cxcl14, cxcr3.3, cxcr4a, cxxc5a, cyb561, cyb5b, cyb5d1, cyb5r4, cybc1, cyc1, cycsb (PMID 39786591)
- cygb2, cyld, cyld3, cyp11c1, cyp1b1, cyp24a1, cyp27a1.4, cyp2aa1, cyp2aa11, cyp2aa2, cyp2aa8, cyp2aa9, cyp2ae1, cyp2x7, cyp3c1, cyp46a1.2, cyp46a1.3, cyp4t8, cyp4v2b, cyp51a1, cyt1l, cyth1b, cyth4b, cyyr1, dab1a, dab1b, dap, DAP1B, dars1, daw1, daxx, dbh, dbi, dbndd1, dbpa, dbt, dbx1b, dcaf13, dclk2a, dclk3, dclre1c, dct, dctd, dctn2, dctn5, dctpp1, dcun1d5, dda1, ddb1, ddhd2, ddost, ddt, ddx11, ddx18, ddx24, ddx27, ddx39ab, ddx39b, ddx47, ddx49, ddx52, ddx54, ddx55, ddx59, degs1, degs2, dennd2b, dennd2da, denr, depdc1, depdc5, desi1a, desi2, det1, dgat1b, dgcr2, dgcr6, dgkg, dgkh, dgkza, dhdds, dhdh.1, dhfr, dhodh, dhps, dhrs1, dhrs11b.2, dhrs12la, dhrs12lb, dhrs13b.1, dhrs7ca, dhrs7cb, dhrs9, dhx29, dhx30, dhx37, dhx38, dhx40, diablob, dicp3.1, dio1, dip2bb, disc1, dixdc1b, dkc1, dkk1a, dkk1b, dkk3b, dla, dlb, dld, ldhd, dldh, dleu7, dlg2, dlgap1b, dlgap4b, dlgap5, dlst, dlx1a, dlx2b, dlx4a, dlx4b, dlx6a, dmap1, dna2, dnaaf10, dnah12, dnah5l, dnai3, dnaja3a, dnaja3b, dnajb12a, dnajb12b, dnajb13, dnajb1b, dnajc1, dnajc10, dnajc11a, dnajc12, dnajc14, dnajc15, dnajc16l, dnajc19, dnajc2, dnajc28, dnajc3a, dnajc4, dnal4a, dnal4b, dnase1l4.1 (PMID 39786591)

Compound: Rotenone (MeSH D012402)
